10-hydroxytaxane O-acetyltransferase
EC 2.3.1.163
Class: Transferases > Acyltransferases > Transferring groups other than aminoacyl groups
Systematic name: acetyl-CoA:taxan-10beta-ol O-acetyltransferase
Also called: acetyl coenzyme A: 10-hydroxytaxane O-acetyltransferase

## Reaction
  acetyl-CoA + 10-desacetyltaxuyunnanin C = CoA + taxuyunnanin C

## Reactions in KEGG
  Acetyl-CoA + 10-Desacetyltaxuyunnanin C <=> CoA + Taxuyunnanin C (R07252)

## Substrates
  acetyl-CoA; 10-desacetyltaxuyunnanin C

## Products
  CoA; taxuyunnanin C

## Comment
  Acts on a number of related taxane diterpenoids with a free 10beta-hydroxy group. May be identical to EC 2.3.1.167, 10-deacetylbaccatin III 10-O-acetyltransferase.

## History
  EC 2.3.1.163 created 2002

## References
  Menhard B and Zenk MH. Purification and characterization of acetyl coenzyme A: 10-hydroxytaxane O-acetyltransferase from cell suspension cultures of Taxus chinensis. Phytochemistry 50:763-74 (1999) PMID:10192963
